ssDNA and RPA act as a substrate that is processed for HR
In my end is my beginning: control of end resection and DSBR pathway ‘choice’ by cyclin-dependent kinases. Ralph Scully, et al. Oncogene. ;24(17):2871-2876. PMC2977996, F2

ssDNA and RPA act as a substrate that is processed for HR. BRCA2/DSS1 helps to load Rad51 onto ssDNA and Rad51 polymerizes along the ssDNA to form a Rad51 nucleoprotein filament. As it does so, RPA is displaced from ssDNA. The factors that regulate BRCA2 recruitment and the putative ‘switch’ of ssDNA/RPA from signaling to Rad51 loading functions are unknown. The Rad51 nucleoprotein filament invades a homologous dsDNA molecule, assisted by other recombination proteins (not shown)
